Pathway: N-acetylneuraminate degradation
Organism: Brucella melitensis biotype 1 (strain ATCC 23456 / CCUG 17765 / NCTC 10094 / 16M)

Class: Amino-sugar metabolism

Sub-pathway: D-fructose 6-phosphate from N-acetylneuraminate
Step 2 of 5: Bifunctional enzyme NanE/NanK, gene nanEK (BMEII0857), UniProt Q8YBP2, EC 5.1.3.9, 2.7.1.60
  an N-acyl-D-mannosamine 6-phosphate => an N-acyl-D-glucosamine 6-phosphate [RHEA:23932]
  aldehydo-N-acetyl-D-mannosamine 6-phosphate => N-acetyl-D-glucosamine 6-phosphate [RHEA:25257]
  an N-acyl-D-mannosamine + ATP = an N-acyl-D-mannosamine 6-phosphate + ADP + H(+) [RHEA:23832]
Step 3 of 5: Bifunctional enzyme NanE/NanK, gene nanEK (BMEII0857), UniProt Q8YBP2, EC 5.1.3.9, 2.7.1.60
  an N-acyl-D-mannosamine 6-phosphate => an N-acyl-D-glucosamine 6-phosphate [RHEA:23932]
  aldehydo-N-acetyl-D-mannosamine 6-phosphate => N-acetyl-D-glucosamine 6-phosphate [RHEA:25257]
  an N-acyl-D-mannosamine + ATP = an N-acyl-D-mannosamine 6-phosphate + ADP + H(+) [RHEA:23832]
